Olumacostat glasaretil (USAN/INN)
KEGG drug D11186

Properties
- Formula: C26H43NO7
- Exact mass: 481.3040
- Mol weight: 481.62

Efficacy
- Anti-acne

Targets
- ACACA
- ACACB

Pathways of the targets
- Fatty acid biosynthesis (hsa00061)
- Fatty acid metabolism (hsa01212)
- Adipocytokine signaling pathway (hsa04920)

Classification
- Target-based classification of drugs > Enzymes > Ligases (EC6) > Acetyl-CoA carboxylase > ACACA
- Target-based classification of drugs > Enzymes > Ligases (EC6) > Acetyl-CoA carboxylase > ACACB

Comment
- Treatment of acne vulgaris

Cross-references
- CAS: 1261491-89-7
- PubChem: 497620291
